YIL177C (SGD:S000001439)
Organism: Saccharomyces cerevisiae S288C
Type: Gene Ontology causal activity model

Annotated activities:
- YIL177C has helicase activity [sequence similarity: PMID 9837911]
- YIL177C has no recorded biological process [no data found: GO_REF:0000015]
Other statements:
- YIL177C has no recorded location [no data found: GO_REF:0000015]